Organism: Thermus thermophilus (strain ATCC 27634 / DSM 579 / HB8)

Sub-pathway: AMP from IMP
Step 1 of 2: Adenylosuccinate synthetase, gene purA (TTHA0222), UniProt Q5SLS1, EC 6.3.4.4
  IMP + L-aspartate + GTP = N(6)-(1,2-dicarboxyethyl)-AMP + GDP + phosphate + 2 H(+) [RHEA:15753]
  Cofactors: Mg(2+)
  Location: Cytoplasm
  Function: Plays an important role in the de novo pathway of purine nucleotide biosynthesis. Catalyzes the first committed step in the biosynthesis of AMP from IMP.
  Evidence for the pathway: by sequence model

Pathway: AMP biosynthesis via de novo pathway (purine metabolism) in Thermus thermophilus (strain ATCC 27634 / DSM 579 / HB8).
